LuxE-long-chain-fatty-acyl-L-cysteine (cpd36536) in ModelSEED biochemistry

formula C16H29NO2R3S, charge 1; SMILES *CCCCCCCCCCCCC(=O)SC[C@H]([NH2+]*)C(*)=O

Synonyms: a [LuxE]-S-(long-chain fatty acyl)-L-cysteine; an [acyl-protein synthetase]-S-(long-chain fatty acyl)-L-cysteine

MetaCyc LuxE-long-chain-fatty-acyl-L-cysteine

Formed in:
- ATP + L-Cysteine-Desulfurases + Long-Chain-Fatty-Acids <=> PPi + AMP + LuxE-long-chain-fatty-acyl-L-cysteine (rxn43444, EC 6.2.1.19)
- NADP + L-Cysteine-Desulfurases + Long-Chain-Aldehydes <=> NADPH + H+ + LuxE-long-chain-fatty-acyl-L-cysteine (rxn43628)